Pathway figure: Comparative Transcriptome Analysis Reveals the Influence of Abscisic Acid on the Metabolism of Pigments, Ascorbic Acid and Folic Acid during Strawberry Fruit Ripening
Paper: Comparative Transcriptome Analysis Reveals the Influence of Abscisic Acid on the Metabolism of Pigments, Ascorbic Acid and Folic Acid during Strawberry Fruit Ripening. Dongdong Li, et al. PLoS One. 2015;10(6):e0130037. PMC4460069, F1
Automatic matches of the figure's words to Homo sapiens gene names (unchecked): DHPS, DHFR, SHD, GMPPB, MPI, GPI, GGH, MVK, PMVK, KLHL27, CHIA

Caption: Pathways, including anthocyanin, carotenoid, ascorbic acid and folic acid biosynthesis and chlorophyll degradation, are shown. Genes encoding enzymes with blue names were significantly differentially expressed among samples, and those encoding enzymes with purple names were identified as non-significantly differentially expressed. The chloroplast is separated from the plastid to clearly illustrate the chlorophyll breakdown pathway. Abbreviations: (anthocyanin biosynthetic pathway) 3-deoxy-7-phosphoheptulonate synthase, DAHPS; 3-dehydroquinate synthase, DHQS; 3-dehydroquinate dehydratase/shikimate dehydrogenase, DHD/SHD; Shikimate kinase, SK; 5-enolpyruvylshikimate-3-phosphate synthase, EPSPS; chorismate synthase, CS; chorismate mutase, CM; phenylalanine ammonia lyase, PAL; cinnamate 4-hydroxylase, C4H; p-coumarate ligase, 4CL; chalcone synthase, CHS; chalcone isomerase, CHI; flavanone 3-hydroxylase, F3H; dihydroflavonol 4-reductase, DFR; anthocyanidin synthase, ANS; glucosyltransferase, GT; (carotenoid biosynthetic pathway) 1-deoxy-D-xylulose-5-phosphate synthase, DXS; 1-deoxy-D-xylulose-5-phosphate reductoisomerase, DXR; 2-C-methyl-D-erythritol 4-phosphate cytidylyltransferase, CMS; 4-diphosphocytidyl-2-C-methyl-D-erythritol kinase, CMK; 2-C-methyl-D-erythritol 2,4-cyclodiphosphate synthase, MCS; isopentenyl-diphosphate delta-isomerase, IPI; geranyl diphosphate synthase, GGPS; geranylgeranyl reductase, GGR; phytoene synthase, PSY; phytoene desaturase, PDS; zeta-carotene isomerase, Z-ISO; zeta-carotene desaturase, ZDS; carotenoid isomerase, CRTISO; lycopene beta cyclase, LCYB; zeaxanthin epoxidase, ZEP; violaxanthin de-epoxidase, VDE; acetyl-CoA C-acetyltransferase, ACAT; hydroxymethylglutaryl-CoA synthase, HMGCS; mevalonate kinase, MVK; phosphomevalonate kinase, PMVK; farnesyl diphosphate synthase, FPPS. (Chlorophyll breakdown pathway) pheophorbide a oxygenase, PAO; red chlorophyll catabolite reductase, RCCR. (ascorbic acid biosynthetic pathway) glucose-6-phosphate isomerase, GPI; mannose-6-phosphate isomerase, MPI; phosphomannomutase, PMM; mannose-1-phosphate guanyltransferase, GMPPB; GDP-mannose 3,5-epimerase, GME; GDP-L-galactose phosphorylase, GGP; L-galactose dehydrogenase, GDH; L-galactono-1,4-lactone dehydrogenase, GLDH. (folate biosynthetic pathway) para-aminobenzoate synthase, pABS; dihydropteroate synthase, DHPS; gamma-glutamyl hydrolase, GGH. For the abbreviations of other metabolites, please refer to the manuscript.
